Cell type: Phloem, floral abscission zone
Species: Arabidopsis thaliana
Database: GreenCells
Tissue: floral abscission zone

Published markers (5):
- AT5G57130 (Clp amino terminal domain-containing protein): SMXL5; https://doi.org/10.1101/2022.07.14.500021
- CLE25 (CLAVATA3/ESR-RELATED 25): CLE25; https://doi.org/10.1101/2022.07.14.500021
- CYP79B3 (cytochrome P450, family 79, subfamily B, polypeptide 3): CYP79b3; https://doi.org/10.1101/2022.07.14.500021
- FAF3 (FANTASTIC four-like protein (DUF3049)): FAF3; https://doi.org/10.1101/2022.07.14.500021
- OBP2 (Dof-type zinc finger DNA-binding family protein): OBP2; https://doi.org/10.1101/2022.07.14.500021
